icosapentaenoate biosynthesis V (8-desaturase, lower eukaryotes) (MetaCyc pathway; reactions matched in BKMS-react)

1. malonyl-CoA + alpha-linolenoyl-CoA + H+ = (11Z,14Z,17Z)-3-oxoicosatrienoyl-CoA + coenzyme A + CO2
   enzyme: very-long-chain 3-oxoacyl-CoA synthase (EC 2.3.1.199) [Homo sapiens ELOVL1, ELOVL2, ELOVL3, ELOVL4, ELOVL5, ELOVL6, ELOVL7; Mus musculus Elovl1, Elovl2, Elovl3, Elovl4, Elovl5, Elovl6, Elovl7; Saccharomyces cerevisiae S288C ELO1, ELO2, ELO3; Arabidopsis thaliana FDH, KCS11, KCS12, HIC, KCS14, KCS15, KCS16, KCS17, FAE1, KCS19, KCS1, KCS20]
   note: natural substrates
   ids: MetaCyc RXN-13441; SABIO-RK 15885
2. (3R,11Z,14Z,17Z)-3-hydroxyicosatrienoyl-CoA + NADP+ = (11Z,14Z,17Z)-3-oxoicosatrienoyl-CoA + NADPH + H+
   enzyme: very-long-chain 3-oxoacyl-CoA reductase (EC 1.1.1.330) [Homo sapiens HSD17B12; Mus musculus Hsd17b12; Saccharomyces cerevisiae S288C IFA38; Arabidopsis thaliana KCR1]
   note: natural substrates
   ids: MetaCyc RXN-12994
3. (3R,11Z,14Z,17Z)-3-hydroxyicosatrienoyl-CoA + NAD+ = (11Z,14Z,17Z)-3-oxoicosatrienoyl-CoA + NADH + H+
   enzyme: very-long-chain 3-oxoacyl-CoA reductase (EC 1.1.1.330) [Homo sapiens HSD17B12; Mus musculus Hsd17b12; Saccharomyces cerevisiae S288C IFA38; Arabidopsis thaliana KCR1]
   note: natural substrates
   ids: MetaCyc RXN-12994_WOP
4. (3R,11Z,14Z,17Z)-3-hydroxyicosatrienoyl-CoA = (2E,11Z,14Z,17Z)-icosatetraenoyl-CoA + H2O
   enzyme: very-long-chain (3R)-3-hydroxyacyl-CoA dehydratase (EC 4.2.1.134) [Homo sapiens HACD1, HACD2, HACD3, HACD4; Mus musculus Hacd1, Hacd2, Hacd3, Hacd4; Saccharomyces cerevisiae S288C PHS1; Arabidopsis thaliana PAS2]
   note: natural substrates
   ids: MetaCyc RXN-13001
5. (11Z,14Z,17Z)-icosatrienoyl-CoA + NAD+ = (2E,11Z,14Z,17Z)-icosatetraenoyl-CoA + NADH + H+
   enzyme: very-long-chain enoyl-CoA reductase (EC 1.3.1.93) [Homo sapiens TECR; Mus musculus Tecr; Saccharomyces cerevisiae S288C TSC13; Arabidopsis thaliana ECR]
   note: natural substrates
   ids: MetaCyc RXN-12997
6. (11Z,14Z,17Z)-icosatrienoyl-CoA + glycerolipid = [glycerolipid]-(11Z,14Z,17Z)-icosatrienoate + coenzyme A
   enzyme:  (EC 2.3.1)
   note: natural substrates
   ids: MetaCyc RXN-16100
7. [glycerolipid]-(11Z,14Z,17Z)-icosatrienoate + dioxygen + ferrocytochrome b5 + H+ = [glycerolipid]-(8Z,11Z,14Z,17Z)-icosatetraenoate + H2O + ferricytochrome b5
   enzyme: acyl-lipid (11-3)-desaturase (EC 1.14.19.4)
   note: natural substrates, protein
   ids: MetaCyc RXN-16101
8. [glycerolipid]-(8Z,11Z,14Z,17Z)-icosatetraenoate + dioxygen + ferrocytochrome b5 + H+ = [glycerolipid]-(5Z,8Z,11Z,14Z,17Z)-icosapentaenoate + H2O + ferricytochrome b5
   enzyme: acyl-lipid (8-3)-desaturase (EC 1.14.19.30)
   note: natural substrates, protein
   ids: MetaCyc RXN-8350
Gene names in square brackets are Swiss-Prot proteins with that EC number.